Representative Scheme of the Carotenoid Biosynthetic Pathway in Higher Plants.Enzymes in red are tomato fruit ripening specific or enhanced, and those in blue are flower specific
Subchromoplast Sequestration of Carotenoids Affects Regulatory Mechanisms in Tomato Lines Expressing Different Carotenoid Gene Combinations. Marilise Nogueira, et al. Plant Cell. 2013 Nov;25(11):4560-4579. PMC3875736, F1

Representative Scheme of the Carotenoid Biosynthetic Pathway in Higher Plants.Enzymes in red are tomato fruit ripening specific or enhanced, and those in blue are flower specific. GA3P, glyceraldehyde-3-phosphate; DXP, 1-deoxy-d-xylulose 5-phosphate; MEP, 2-C-methyl-d-erythritol 4-phosphate; IPP, isopentenyl diphosphate; DMAPP, dimethylallyl diphosphate; FPP, farnesyl diphosphate; GGPP, geranylgeranyl diphosphate; GGPPS-1 and -2, geranylgeranyl diphosphate synthase; PSY-1, fruit-specific phytoene synthase-1; PSY-2, phytoene synthase-2; PDS, phytoene desaturase; ZDS, ζ-carotene desaturase; CRTISO, carotene isomerase; LCY-E, ε-lycopene cyclase; LCY-B, β-lycopene cyclase; CYC-B, fruit-specific β-lycopene cyclase; CRTR-B1, carotene β-hydroxylase 1; CRTR-B2, carotene β-hydroxylase 2 (flower specific); ZEP, zeaxanthin epoxidase; NXS, neoxanthin synthase; VDE, violaxanthin deepoxidase; , geranylgeranyl diphosphate synthase; , phytoene synthase; and , phytoene desaturase. The cis configurations are not shown for all molecules, but they are represented with blue numbers. The dashed arrows illustrate biochemical steps that are not represented in this scheme.[See online article for color version of this figure.]
